MNXR104336: D-Serine/Glutamine reversible exchange

Reaction: L-glutamine (MNXM37) [side 1] + D-serine (MNXM694) [side 2] = L-glutamine (MNXM37) [side 2] + D-serine (MNXM694) [side 1]
Mass and charge balanced. Transport between compartments.

The same reaction in each source database:
- BiGG SERDGLNexR (D-Serine/Glutamine reversible exchange): D-Serine [cytosol] + L-Glutamine [extracellular] = L-Glutamine [cytosol] + D-Serine [extracellular]
- VMH SERDGLNexR: L-glutamine [cytosol] + D-serine [extracellular] => L-glutamine [extracellular] + D-serine [cytosol]
